2-Methylnaphthalene (anaerobic) degradation pathway (EAWAG Biocatalysis/Biodegradation Database)

2-methylnaphthalene is one of the most toxic constituents of the water-soluble fraction of crude and fuel oils (Basu et al., 2003; Murata et al., 1997). Given its potential to contaminate groundwater and other resources, the capacity of microorganisms to degrade it in situ is of considerable interest.
2-Methylnaphthalene is readily metabolized under aerobic conditions (Mahajan et al., 1994), and the well documented aerobic 2-methylnaphthalene degradation pathway is described elsewhere in this database. More recently, an anaerobic degradation pathway has been demonstrated in the laboratory and several of its metabolites found in subsurface petroleum reservoirs, providing evidence for its widespread occurence in nature (Aitken et al., 2004).
Although efforts to isolate a particular strain capable of carrying out this pathway have not yet been successful, multiple studies have documented the degradation of 2-methylnaphthalene to 2-naphthoic acid by sulfate-reducing bacterial cultures (e.g., Annweiler et al., 2000; Zang et al., 2000). The pathway listed here, proposed by Safinowski and Meckenstock (2004), begins with the addition of fumerate to the 2-methyl group, followed by conversion to 2-naphthoic acid. The aromatic rings are then reduced and broken (Annweiler et al., 2002). Some metabolites in these latter steps of the pathway are very likely CoA esters but are depicted as free acids because the CoA esters have not yet been identified.
Organisms known to start this pathway: sulfate-reducing enrichment culture N47.

Reactions in order from the starting compound:
1. benzylsuccinate synthase (EC 4.1.99.11): Fumarate + 2-Methylnaphthalene => Naphthyl-2-methyl-succinate; rule bt0270: Aromatic methyl derivative + fumarate to Aromatic methylsuccinate derivative; reference: Safinowski M, Meckenstock RU. FEMS Microbiol Lett (2004) 240(1): 99-104.
2. naphthyl-2-methyl-succinate CoA-transferase (EC 2.8.3.-): Naphthyl-2-methyl-succinate + Succinyl-CoA => Naphthyl-2-methyl-succinyl-CoA + Succinate; reference: Safinowski M, Meckenstock RU. FEMS Microbiol Lett (2004) 240(1): 99-104.
3. naphthyl-2-methyl-succinyl-CoA dehydrogenase (EC 1.3.99.-): Naphthyl-2-methyl-succinyl-CoA => Naphthyl-2-methylene-succinyl-CoA + 2H+ + 2e-; rule bt0213: Benzylsuccinyl-CoA derivative to E-Phenylitaconyl-CoA derivative; reference: Safinowski M, Meckenstock RU. FEMS Microbiol Lett (2004) 240(1): 99-104.
4. naphthyl-2-methylene-succinyl-CoA lyase (EC 4.2.1.-): Naphthyl-2-methylene-succinyl-CoA + H2O => Naphthyl-2-hydroxymethyl-succinyl-CoA; rule bt0021: 1-Oxo 2- or 3-ene derivative to 1-Oxo-3-hydroxy derivative; reference: Safinowski M, Meckenstock RU. FEMS Microbiol Lett (2004) 240(1): 99-104.
5. naphthyl-2-hydroxymethyl-succinyl-CoA dehydrogenase (EC 1.1.-.-): Naphthyl-2-hydroxymethyl-succinyl-CoA => Naphthyl-2-oxomethyl-succinyl-CoA + 2H+ + 2e-; rule bt0002: secondary Alcohol to Ketone; reference: Safinowski M, Meckenstock RU. FEMS Microbiol Lett (2004) 240(1): 99-104.
6. naphthyl-2-oxomethyl-succinyl-CoA succinyl transferase (EC 2.3.1.-): Naphthyl-2-oxomethyl-succinyl-CoA + CoASH => Succinyl-CoA + 2-Naphthoyl-CoA; rule bt0161: 3-Ketoacetyl-CoA derivative to CoA thioester + Acetyl-CoA; reference: Safinowski M, Meckenstock RU. FEMS Microbiol Lett (2004) 240(1): 99-104.
7. 2-naphthoate CoA-transferase (EC 3.1.2.-): 2-Naphthoyl-CoA + OH- => 2-Naphthoate + CoASH; reference: Safinowski M, Meckenstock RU. FEMS Microbiol Lett (2004) 240(1): 99-104.
8. no enzyme named: 2-Naphthoate => 5,6,7,8-Tetrahydro-2-naphthoate; reference: Annweiler E, Michaelis W, Meckenstock RU. Appl Environ Microbiol (2002) 68(2): 852-8.
9. no enzyme named: 5,6,7,8-Tetrahydro-2-naphthoate => 2-Carboxycyclohexylacetate; reference: Annweiler E, Michaelis W, Meckenstock RU. Appl Environ Microbiol (2002) 68(2): 852-8.
10. no enzyme named: 2-Carboxycyclohexylacetate => Carbon Dioxide; reference: Safinowski M, Meckenstock RU. FEMS Microbiol Lett (2004) 240(1): 99-104.

Text map:
            2-Methylnaphthalene
  sulfate-reducing enrichment culture N47
                     |
                     |
                     | benzylsuccinate
                     | synthase
                     |
                     v
        Naphthyl-2-methyl-succinate
                     |
                     |
                     | naphthyl-2-methyl-
                     | succinate CoA-
                     | transferase
                     |
                     v
       Naphthyl-2-methyl-succinyl-CoA
                     |
                     |
                     | naphthyl-2-
                     | methyl-succinyl-CoA
                     | dehydrogenase
                     |
                     v
     Naphthyl-2-methylene-succinyl-CoA
                     |
                     |
                     | naphthyl-2-
                     | methylene-succinyl-
                     | CoA lyase
                     |
                     v
   Naphthyl-2-hydroxymethyl-succinyl-CoA
                     |
                     |
                     | naphthyl-2-hydroxymethyl-
                     | succinyl-CoA
                     | dehydrogenase
                     |
                     v
     Naphthyl-2-oxomethyl-succinyl-CoA
                     |
                     |
                     | naphthyl-2-oxomethyl-
                     | succinyl-CoA succinyl
                     | transferase
                     |
                     v
              2-Naphthoyl-CoA
                     |
                     |
                     | 2-naphthoate
                     | CoA-transferase
                     |
                     v
               2-Naphthoate
                     |
                     |
                     | A
                     v
                     |
                     v
      5,6,7,8-Tetrahydro-2-naphthoate
                     |
                     |
                     | B
                     v
                     |
                     v
         2-Carboxycyclohexylacetate
                     |
                     |
                     | C
                     v
                     |
                     v
              Carbon dioxide